MRPL48: innate immunity interactions
Curated in InnateDB. Organism: Homo sapiens.

RNF2 interacts with MRPL48 (physical association). coimmunoprecipitation, epithelial cell, prostate gland, PMID 24457600; affinity chromatography technology, PMID 24457600